CSNK2A1: innate immunity interactions
Curated in InnateDB. Organism: Homo sapiens.

APP interacts with CSNK2A1 (physical association). protein array, PMID 21832049
CARD9 physically interacts with CSNK2A1 (physical interaction). anti tag coimmunoprecipitation, epithelial cell, cervical cancer cell line, PMID 17936701; enzymatic study, PMID 17936701
CSNK2A1 interacts with IRF1 (physical association). chromatin immunoprecipitation assays, epithelial cell, cervical cancer cell line, PMID 15893730; cross-linking study, PMID 15893730
CSNK2A1 interacts with PRKCZ (physical association). anti bait coimmunoprecipitation, monocyte, histiocytic lymphoma cell, PMID 10764587
CSNK2A1 interacts with RNF2 (physical association). affinity chromatography technology, PMID 22325352; coimmunoprecipitation, epithelial cell, prostate gland, PMID 24457600; affinity chromatography technology, PMID 24457600
CSNK2A1 physically interacts with Ksr1 (physical interaction). pull down, embryonic kidney cell line, PMID 17174095
CSNK2A1 physically interacts with NFKBIB (physical interaction). affinity chromatography technology, T cell, T-lymphocyte cell line, PMID 8887627; enzymatic study, PMID 8887627
CSNK2A1 physically interacts with TAF7 (physical interaction; TAF7 dna). chromatin immunoprecipitation assays, epithelial cell, cervical cancer cell line, PMID 15893730; cross-linking study, PMID 15893730
GCH1 interacts with CSNK2A1 (physical association). coimmunoprecipitation, astrocyte, brain, PMID 19294699; affinity chromatography technology, PMID 19294699
ISG15 interacts with CSNK2A1 (physical association). affinity chromatography technology, PMID 16009940; unspecified method, epithelial cell, cervical cancer cell line, PMID 16009940
MECOM interacts with CSNK2A1 (physical association). anti bait coimmunoprecipitation, epithelial cell, ovary adenocarcinoma cell line, PMID 23858473
NFKBIA physically interacts with CSNK2A1 (physical interaction). coimmunoprecipitation, monocyte, histiocytic lymphoma cell, PMID 10398585
PIN1 interacts with CSNK2A1 (physical association). affinity chromatography technology, PMID 11940573; pull down, epithelial cell, osteosarcoma cell line, PMID 11940573; coimmunoprecipitation, PMID 11940573
Phosphorylation of Ksr1 by CSNK2A1 (phosphorylation; CSNK2A1 as enzyme, Ksr1 as enzyme target). protein kinase assay, PMID 17174095
Phosphorylation of IL16 by CSNK2A1 (phosphorylation reaction; CSNK2A1 as enzyme, IL16 as enzyme target; IL16 dna). protein kinase assay, PMID 12450396
Phosphorylation of CSNK2A1 by PRKCZ (phosphorylation; CSNK2A1 as enzyme target, PRKCZ as enzyme). in-gel kinase assay, epithelial cell, cervical cancer cell line, PMID 10764587
Phosphorylation of IRF2 by CSNK2A1 (phosphorylation reaction; CSNK2A1 as enzyme, IRF2 as enzyme target). protein kinase assay, PMID 9213219
Phosphorylation of NFKBIA by CSNK2A1 (phosphorylation; NFKBIA as enzyme target, CSNK2A1 as enzyme). in-gel kinase assay, monocyte, histiocytic lymphoma cell, PMID 10398585
Phosphorylation of CARD9 by CSNK2A1 (phosphorylation; CARD9 as enzyme target, CSNK2A1 as enzyme). protein kinase assay, epithelial cell, cervical cancer cell line, PMID 17936701
VHL physically interacts with CSNK2A1 (physical interaction). anti tag coimmunoprecipitation, epithelial cell, cervical cancer cell line, PMID 17936701; enzymatic study, PMID 15824109
ZNF707 interacts with CSNK2A1 (physical association). anti tag coimmunoprecipitation, epithelial cell, embryonic kidney cell line, PMID 26186194